Recent updates on liposomal formulations for detection, prevention and treatment of coronavirus disease (COVID-19)
Recent updates on liposomal formulations for detection, prevention and treatment of coronavirus disease (COVID-19). Nur Dini Fatini Mohammad Faizal, et al. Int J Pharm. 2023 Jan 5;630:122421-122421. PMC9674400, F2

Schematic diagram of a) the viral structural proteins of SARS-CoV-2. The structural proteins include the spike (S), nucleocapsid (N), membrane (M), envelope (E) proteins and the RNA viral genome. The key mechanism of SARS-CoV-2 infection and transmission is via infected respiratory droplets, where the viral infection is initiated directly or indirectly through contact with the oral mucosal, nasal, or conjunctival secretion. b) The structure of the S protein upon binding to the ACE2 receptor. c) The viral replication pathway inside the host cells. The S protein binds to the ACE2 receptors leading to the fusion of the viral envelope to the host’s cell membrane and the subsequent release of the viral genetic material, the viral RNA. The release of the SARS-CoV-2 genome into the host cell cytoplasm indicates the episodes of viral gene expression. Intracellularly, viral genome expression and replication take place to produce copies for incorporation into newly assembled viral particles. (Created with BioRender.com).

Text mining of the figure suggests these Homo sapiens genes: ERVK-8, ERVK-10, ERVK-9, ERVK-21, ERVK-18, ERVK-25, ERVK-24, ERVK-19, NAPA, NAPSA, RTN1, ZFYVE9, RTN4, SPECC1, SEMA6A
